# CifR regulon

Organism: Pseudomonas aeruginosa UCBPP-PA14
Source: CollecTF

Repressed targets (2):
- PA14_26140: site TATTTGTATCGATCACTA at NC_008463.1:2282117-2282134, EMSA, qRT-PCR [RNA], Site directed mutagenesis, Visual sequence inspection, PMID 22843844
- PA14_26130: site TATCTGTATCGGTCGCTA at NC_008463.1:2282061-2282078, EMSA, qRT-PCR [RNA], Site directed mutagenesis, Visual sequence inspection, Western blot (quantitative) expression analysis, PMID 22843844

Regulator gene: Q9HZR6
